Hpgd (MGI:MGI:108085)
GO-CAM causal activity model. Organism: Mus musculus.

Annotated activities:
- Hpgd has 15-hydroxyprostaglandin dehydrogenase (NAD+) activity; part of prostaglandin catabolic process (primary input prostaglandin E2(1-)) [direct assay, mutant phenotype: PMID 11821873, PMID 15542609]
Other statements:
- Hpgd (located in basolateral plasma membrane (part of renal proximal tubule)) [direct assay: PMID 20448048]